LUC7L2 (LUC7-like 2 (S. cerevisiae))
Signalling relations curated in SPIKE. Organism: Homo sapiens.

- Upstream: ATM regulates (effect not stated) LUC7L2 by phosphorylation [Matsuoka 2007, PMID 17525332]
- Interacts with: COXFA4L2 (Y2H) [PMID 16169070]; YWHAG (Y2H) [PMID 15324660, 17145710, 17353931]; YWHAQ (Y2H) [PMID 17145710, 17353931]; CEP126 (Y2H) [PMID 16169070, 17145710]; NAP1L5 (IP) [PMID 16169070]; NASP (IP) [PMID 16169070]; NSF (IP) [PMID 16169070]; RNPS1 (Y2H) [PMID 17145710, 17353931]; SLAMF7 (Y2H) [PMID 16169070]; LUC7L2 (Y2H) [PMID 16169070]; LUC7L2 (Y2H) [PMID 16169070]; CADPS (IP) [PMID 16169070]; C14orf139 (IP) [PMID 16169070]; SVIL (IP) [PMID 16169070]; ITPRID2 (IP) [PMID 16169070]; SAT1 (IP) [PMID 16169070]; UNC119 (IP) [PMID 16169070]; MAP1LC3A (Y2H) [PMID 16169070]; MAP1LC3B (IP) [PMID 16169070]; ALB (IP) [PMID 16169070]; LPL (IP) [PMID 16169070]; ULK2 (IP) [PMID 16169070]; NUTF2 (IP) [PMID 16169070]; WASHC3 (Y2H) [PMID 16169070]; ZCCHC10 (IP) [PMID 16169070]
- Interacts with: GRB2 (Y2H) [PMID 17145710]; CHD3 (IP) [PMID 16169070]; MAN2A2 (IP) [PMID 16169070]; GADD45G (IP) [PMID 15383276, 16713569]; FXR1 (IP) [PMID 16169070]; CAPS (Y2H) [PMID 16169070]; PTCD3 (Y2H) [PMID 16169070, 17145710]; NDEL1 (Y2H) [PMID 17043677, 17145710]; CDK5RAP2 (IP) [PMID 16169070]; ATRX (IP) [PMID 16169070]; KLHL20 (IP) [PMID 16169070]; RAD54L (Y2H) [PMID 16169070]; PTN (IP) [PMID 16169070, 16713569]; OFD1 (IP) [PMID 16169070]; PEA15 (IP) [PMID 16169070]; ATF7IP (Y2H) [PMID 15231748]; NAT9 (IP) [PMID 16169070]